SCN8A (Homo sapiens): relations recorded in PhosphoSitePlus

SCN8A has its phosphorylation controlled by CAMK2A [PMID 32611770, 35805192].